# succinate dehydrogenase (ubiquinone) membrane anchor subunit
KEGG ortholog K00237
Symbol: SDHD, SDH4

Reactions catalysed
  Quinone + Succinate <=> Hydroquinone + Fumarate (R02164)

Pathways
  Citrate cycle (TCA cycle) (map00020)
  Oxidative phosphorylation (map00190)
  Metabolic pathways (map01100)
  Biosynthesis of secondary metabolites (map01110)
  Microbial metabolism in diverse environments (map01120)
  Carbon metabolism (map01200)
  Thermogenesis (map04714)
  Non-alcoholic fatty liver disease (map04932)
  Alzheimer disease (map05010)
  Parkinson disease (map05012)
  Amyotrophic lateral sclerosis (map05014)
  Huntington disease (map05016)
  Prion disease (map05020)
  Pathways of neurodegeneration - multiple diseases (map05022)
  Chemical carcinogenesis - reactive oxygen species (map05208)
  Diabetic cardiomyopathy (map05415)

Modules
  Citrate cycle (TCA cycle, Krebs cycle) (M00009)
  Citrate cycle, second carbon oxidation, 2-oxoglutarate => oxaloacetate (M00011)
  Succinate dehydrogenase (ubiquinone) (M00148)

Diseases
  Carcinoid (H00034)
  Cowden syndrome (H01222)
  Malignant paraganglioma (H01510)
  Mitochondrial complex II deficiency (H02005)
  Paraganglioma (H02538)

Genes in model organisms
  Homo sapiens (human): SDHD
  Mus musculus (house mouse): Sdhd
  Drosophila melanogaster (fruit fly): SdhD
  Caenorhabditis elegans (nematode): sdhd-1
  Saccharomyces cerevisiae (budding yeast): SDH4, SHH4
  Rattus norvegicus (rat): Sdhd
  Danio rerio (zebrafish): sdhda, sdhdb
  Schizosaccharomyces pombe (fission yeast): tim18

Cross-references
  COG: COG2142

References
  Hirawake H et al. Characterization of the human SDHD gene encoding the small subunit of cytochrome b (cybS) in mitochondrial succinate-ubiquinone oxidoreductase. Biochim Biophys Acta 1412:295-300 (1999) doi:10.1016/S0005-2728(99)00071-7
